MNXR167755: reaction in the MetaNetX namespace

Reaction: reduced [NADPH--hemoprotein reductase] + an omega-oxo fatty acid + O2 = oxidized [NADPH--hemoprotein reductase] + a dicarboxylate + H2O
Not balanced or not checked.
Compounds:
- reduced [NADPH--hemoprotein reductase] (MNXM1090405; rheaG:11964)
- an omega-oxo fatty acid (MNXM12528; chebi:76309), C2HO3*, charge -1, SMILES O=C[*]C(=O)[O-]
- O2 (MNXM735438; chebi:15379), O2, charge 0, SMILES O=O
- oxidized [NADPH--hemoprotein reductase] (MNXM1090406; rheaG:11965)
- a dicarboxylate (MNXM735802; chebi:28965), C2O4*, charge -2, SMILES O=C([O-])[*]C(=O)[O-]
- H2O (WATER; mnx:WATER), H2O, charge 0, SMILES [H]O[H]

The same reaction in each source database:
- Rhea 40127: an omega-oxo fatty acid + reduced [NADPH--hemoprotein reductase] + O2 = a dicarboxylate + oxidized [NADPH--hemoprotein reductase] + H2O + 2 H(+)
